Arachidonate + Oxygen + NADPH + H+ <=> 5,6-EET + NADP+ + H2O
KEGG reaction R07052

## Equation
Arachidonate + Oxygen + NADPH + H+ <=> 5,6-EET + NADP+ + H2O

## Compounds
H2O (C00001, H2O)
NADPH (C00005, C21H30N7O17P3)
NADP+ (C00006, C21H29N7O17P3)
Oxygen (C00007, O2)
H+ (C00080, H)
Arachidonate (C00219, C20H32O2)
5,6-EET (C14768, C20H32O3)

## Substrate-product pairs
NADPH / NADP+ (RC00001)
Arachidonate / 5,6-EET (RC01711)

## Pathways
Arachidonic acid metabolism (map00590)
Metabolic pathways (map01100)

## Enzymes
unspecific monooxygenase (EC 1.14.14.1)
(EC 1.14.14.-)

## Orthologs
cytochrome P450 family 2 subfamily B (CYP2B, K07412): human CYP2B6
cytochrome P450 family 2 subfamily C (CYP2C, K07413): human CYP2C19, CYP2C8, CYP2C9, CYP2C18
cytochrome P450 family 2 subfamily J (CYP2J, K07418): human CYP2J2
cytochrome P450 family 2 subfamily B6 (CYP2B6, K17709): human CYP2B6

## Comment
CYP2C10/11/23/34/40, CYP2B, CYP2J2/4

## References
Knights KM et al. Renal drug metabolism in humans: the potential for drug-endobiotic interactions involving cytochrome P450 (CYP) and UDP-glucuronosyltransferase (UGT). Br J Clin Pharmacol 76:587-602 (2013) PMID:23362865
Fleming I. Cytochrome p450 and vascular homeostasis. Circ Res 89:753-62 (2001) PMID:11679404
Tsao CC et al. CYP2C40, a unique arachidonic acid 16-hydroxylase, is the major CYP2C in murine intestinal tract. Mol Pharmacol 58:279-87 (2000) PMID:10908295
